EC 2.4.2.37: NAD(+)--dinitrogen-reductase ADP-D-ribosyltransferase

Other names: NAD-azoferredoxin (ADPribose)transferase; NAD-dinitrogen-reductase ADP-D-ribosyltransferase
Class: Transferases (EC 2.-.-.-) > Glycosyltransferases (EC 2.4.-.-) > Pentosyltransferases (EC 2.4.2.-)
Reaction catalysed:
- L-arginyl-[dinitrogen reductase] + NAD(+) = N(omega)-alpha-(ADP-D-ribosyl)-L-arginyl-[dinitrogen reductase] + nicotinamide + H(+)
Rhea reactions: L-arginyl-[dinitrogen reductase] + NAD(+) = N(omega)-alpha-(ADP-D-ribosyl)-L-arginyl-[dinitrogen reductase] + nicotinamide + H(+) (RHEA:18077)
Comments:
- The combined action of this enzyme and EC 3.2.2.24 controls the activity level of nitrogenase (EC 1.18.6.1).
- In the presence of ammonium, the product of nitrogenase, this enzyme covalently links an ADP-ribose moiety to a specific arginine residue of the dinitrogenase reductase component of nitrogenase, blocking its activity.

Swiss-Prot proteins (1 in 1 organisms):
- Rhodospirillum rubrum: draT (P14299)
